Reaction: H2O + dTMP <-> Phosphate + Thymidine (SABIO-RK)

Escherichia coli: 5'-nucleotidase (EC 3.1.3.5).
  dTMP + H2O => Thymidine + Phosphate; rate law Michaelis-Menten; pH 8, 37 °C; concentration(unknown compound) 0.00125 to 0.01 mg/ml, kcat/Km(dTMP) 2.13e+04 M^-1 s^-1, Km(dTMP) 8e-06 ± 3e-07 M, concentration(Co2+) 0.0005 M, Vmax 6.167e-06 ± 1.667e-07 mol s^-1 g^-1, concentration(dTMP) 5e-06 to 0.002 M, kcat 0.16 ± 0.01 s^-1
  dTMP + H2O => Phosphate + Thymidine; rate law Michaelis-Menten; pH 7.5, 37 °C; Km(dTMP) 0.00051 ± 4e-05 M, kcat/Km(dTMP) 5.96e+04 M^-1 s^-1, kcat 30.4 ± 0.93 s^-1, concentration(dTMP) 5e-06 to 0.002 M, concentration(unknown compound) 0.00125 to 0.01 mg/ml, concentration(Mn2+) 0.0005 M, Vmax 0.001093 ± 3.333e-05 mol s^-1 g^-1
Helicobacter pylori: 5'-nucleotidase (EC 3.1.3.5), hppA (Q6UC93). Source: The class C acid phosphatase of Helicobacter pylori is a 5' nucleotidase (PMID 14680961).
  dTMP + H2O => Phosphate + Thymidine; activated by Cu2+; rate law Michaelis-Menten; recombinant; pH 5.2, 37 °C; Km(dTMP) 0.00073 ± 4e-05 M, concentration(dTMP) 2e-05 to 0.01 M, concentration(Cu2+) 0.0001 M, Vmax 5.278e-06 mol s^-1 g^-1
Homo sapiens: Phosphoric monoester hydrolases (EC 3.1.3), NT5C (Q8TCD5). Source: Cytosolic and mitochondrial deoxyribonucleotidases: activity with substrate analogs, inhibitors and implications for therapy (PMID 12907246).
  dTMP + H2O => Phosphate + Thymidine; rate law Michaelis-Menten; recombinant; pH 7.5; Vmax/Km(dTMP) 0.7167 katal M^-1 g^-1, Vmax 0.001067 katal g^-1, Km(dTMP) 0.0015 M
Homo sapiens: Phosphoric monoester hydrolases (EC 3.1.3), NT5M (Q9NPB1). Source: Cytosolic and mitochondrial deoxyribonucleotidases: activity with substrate analogs, inhibitors and implications for therapy (PMID 12907246).
  H2O + dTMP => Thymidine + Phosphate; rate law Michaelis-Menten; recombinant; pH 7.5; Km(dTMP) 0.0002 M, Vmax/Km(dTMP) 6.167 katal M^-1 g^-1, Vmax 0.001233 katal g^-1
Mus musculus: Phosphoric monoester hydrolases (EC 3.1.3), Nt5c (Q9JM14). Source: Cytosolic and mitochondrial deoxyribonucleotidases: activity with substrate analogs, inhibitors and implications for therapy (PMID 12907246).
  H2O + dTMP => Phosphate + Thymidine; rate law Michaelis-Menten; recombinant; pH 7.5; Vmax/Km(dTMP) 1.85 katal M^-1 g^-1, Km(dTMP) 0.0014 M, Vmax 0.0026 katal g^-1
Rattus norvegicus: nucleotidase (EC 3.1.3.31). Source: A new nucleotidase of rat liver with activity toward 3'-and 5'-nucleotides (PMID 4326159).
  dTMP + H2O => Thymidine + Phosphate; tissue liver; activated by Mg2+; rate law Michaelis-Menten; pH 6.1, 37 °C; Km(dTMP) 0.00089 M, concentration(unknown compound) 0.0004 mg/ml, concentration(dTMP) 0.0005 to 0.004 M, concentration(Mg2+) 0.02 M, Vmax 0.00021 mol s^-1 g^-1
Rattus norvegicus: nucleotidase (EC 3.1.3.31). Source: Deoxyinosine-activated nucleotidase purified from rat spleen. Evidence for its identity with liver enzyme (PMID 506609).
  H2O + dTMP => Phosphate + Thymidine; tissue spleen; pH 6.1, 37 °C; Km(dTMP) 0.002 M, concentration(dTMP) 0 to 0.005 M
Rattus norvegicus: 5'-nucleotidase (EC 3.1.3.5), Nt5c3b (Q6AYP7). Source: Purification and some properties of cytosol 5'-nucleotidase from rat liver (PMID 6260203).
  H2O + dTMP => Thymidine + Phosphate; tissue liver; activated by Na+, Mg2+; rate law Michaelis-Menten; pH 6.5, 37 °C; concentration(Na+) 0.5 M, concentration(Mg2+) 0.05 M, Vmax 0.000315 mol s^-1 g^-1, Km(dTMP) 0.022 M
Saccharomyces cerevisiae: 5'-deoxynucleotidase (EC 3.1.3.89), YGK1 (P53144). Source: Structural and biochemical characterization of the yeast HD domain containing protein YGK1 reveals a metal-dependent nucleoside 5'-monophosphatase (PMID 29752939).
  dTMP + H2O => Thymidine + Phosphate; cofactor Co2+; recombinant; 30 °C; Km(dTMP) 0.00023 ± 1.4e-05 M, concentration(Co2+) 0.0001 M, kcat/Km(dTMP) 4780 M^-1 s^-1, Vmax 2.833e-06 ± 6.667e-08 mol s^-1 g^-1, concentration(unknown compound) 1e-07 M, concentration(dTMP) 1e-05 to 0.005 M, kcat 1.1 ± 0.003 s^-1